# stage VI sporulation protein D
KEGG ortholog K06417
Symbol: spoVID

Functional classification:
* KEGG Orthology (KO) > Not Included in Pathway or Brite > Unclassified: signaling and cellular processes > Cell growth

Genes in model organisms:
* Bacillus subtilis subsp. subtilis 168: spoVID

References:
* de Francesco M et al. Physical interaction between coat morphogenetic proteins SpoVID and CotE is necessary for spore encasement in Bacillus subtilis. J Bacteriol 194:4941-50 (2012) PMID:22773792
